Organism: Homo sapiens
Source: DisGeNet, disease

Members (4):
- CDK4, FASN, NF1, YEATS4

Category: Liposarcoma, Pleomorphic